EC 3.4.24.B4: matrix metalloproteinase-13 (BRENDA) (part 4 of 13)
Reaction: proteolytic degradation of proteins

Inhibitors (-) (continued):
- 4-([5-[2-(benzylcarbamoyl)-6-methylpyridin-4-yl]-2H-tetrazol-2-yl]methyl)benzoic acid; Homo sapiens [Schnute 2010]
- 4-([5-[2-(benzylcarbamoyl)-6-methylpyridin-4-yl]-2H-tetrazol-2-yl]methyl)cyclohexanecarboxylic acid; Homo sapiens [Schnute 2010]
- 4-([6-[(4-methoxybenzyl)carbamoyl]-4-oxopyrido[3,4-d]pyrimidin-3(4H)-yl]methyl)benzoic acid; Homo sapiens [Schnute 2010]
- 4-([6-[(4-methoxybenzyl)carbamoyl]-4-oxopyrido[3,4-d]pyrimidin-3(4H)-yl]methyl)benzoic acid (a less potent MMP13 inhibitor); Homo sapiens [Li 2011]
- 4-([[4-(4-chlorophenoxy)phenyl]sulfonyl]methyl)-N-hydroxytetrahydro-2H-pyran-4-carboxamide; Homo sapiens [Monovich 2009]
- 4-([[4-(4-fluorophenoxy)phenyl]sulfonyl]amino)-N-hydroxytetrahydro-2H-pyran-4-carboxamide; Homo sapiens [Li 2011]
- 4-(benzyloxy)-N-(pyridin-4-ylmethyl)benzamide; Homo sapiens [De Savi 2011]
- 4-[(4-[3-[(2,2-dimethylpentanoyl)amino]propoxy]phenyl)sulfonyl]-N-hydroxytetrahydro-2H-pyran-4-carboxamide; Homo sapiens [Fobian 2011]
- 4-[(4-[3-[(2,4-dimethylbenzoyl)amino]propoxy]phenyl)sulfonyl]-N-hydroxytetrahydro-2H-pyran-4-carboxamide; Homo sapiens [Fobian 2011]
- 4-[(4-[3-[(cyclohexylcarbonyl)amino]propoxy]phenyl)sulfonyl]-N-hydroxytetrahydro-2H-pyran-4-carboxamide; Homo sapiens [Fobian 2011]
- 4-[(4-[3-[4-(dimethylamino)phenyl]-3-oxopropoxy]phenyl)sulfonyl]-N-hydroxytetrahydro-2H-pyran-4-carboxamide; Homo sapiens [Fobian 2011]
- 4-[(4-[4-[(1,3-diethenyl-1,3-dimethyltriazan-2-yl)carbonyl]piperidin-1-yl]phenyl)sulfonyl]-N-hydroxytetrahydro-2H-pyran-4-carboxamide; Homo sapiens [Kolodziej 2010b]
- 4-[(4-[4-[4-(dimethylamino)benzoyl]piperidin-1-yl]phenyl)sulfonyl]-N-hydroxytetrahydro-2H-pyran-4-carboxamide (MMP-13 selective); Homo sapiens [Fobian 2011]
- 4-[(4-[4-[4-(dimethylamino)phenyl]-4-oxobutoxy]phenyl)sulfonyl]-N-hydroxytetrahydro-2H-pyran-4-carboxamide; Homo sapiens [Fobian 2011]
- 4-[(4-[4-[bis(3,5-dimethylpiperidin-1-yl)carbamoyl]piperidin-1-yl]phenyl)sulfonyl]-N-hydroxy-1-(2-methoxyethyl)piperidine-4-carboxamide; Homo sapiens [Kolodziej 2010b]
- 4-[(5-[2-[(3,4-difluorobenzyl)carbamoyl]-6-methylpyridin-4-yl]-2H-tetrazol-2-yl)methyl]benzoic acid; Homo sapiens [Schnute 2010]
- 4-[(5-[2-[(3,4-difluorobenzyl)carbamoyl]-6-methylpyridin-4-yl]-2H-tetrazol-2-yl)methyl]cyclohexanecarboxylic acid; Homo sapiens [Schnute 2010]
- 4-[(5-[2-[(3,4-difluorobenzyl)carbamoyl]pyridin-4-yl]-2H-tetrazol-2-yl)methyl]benzoic acid; Homo sapiens [Schnute 2010]
- 4-[(5-[2-[(3-chloro-4-fluorobenzyl)carbamoyl]-6-methylpyridin-4-yl]-2H-tetrazol-2-yl)methyl]cyclohexanecarboxylic acid; Homo sapiens [Schnute 2010]
- 4-[(5-[2-[(3-chlorobenzyl)carbamoyl]pyridin-4-yl]-2H-tetrazol-2-yl)methyl]benzoic acid; Homo sapiens [Schnute 2010]
- 4-[(5-[2-[(3-cyanobenzyl)carbamoyl]-6-methylpyridin-4-yl]-2H-tetrazol-2-yl)methyl]cyclohexanecarboxylic acid; Homo sapiens [Schnute 2010]
- 4-[(5-[2-[(3-fluorobenzyl)carbamoyl]-6-methylpyridin-4-yl]-2H-tetrazol-2-yl)methyl]benzoic acid; Homo sapiens [Schnute 2010]
- 4-[(5-[2-[(3-fluorobenzyl)carbamoyl]-6-methylpyridin-4-yl]-2H-tetrazol-2-yl)methyl]cyclohexanecarboxylic acid; Homo sapiens [Schnute 2010]
- 4-[(5-[2-[(3-fluorobenzyl)carbamoyl]pyridin-4-yl]-2H-tetrazol-2-yl)methyl]benzoic acid; Homo sapiens [Schnute 2010]
- 4-[(5-[2-[(3-hydroxybenzyl)carbamoyl]-6-methylpyridin-4-yl]-2H-tetrazol-2-yl)methyl]cyclohexanecarboxylic acid; Homo sapiens [Schnute 2010]
- 4-[(5-[2-[(3-methoxybenzyl)carbamoyl]-6-methylpyridin-4-yl]-2H-tetrazol-2-yl)methyl]benzoic acid; Homo sapiens [Schnute 2010]
- 4-[(5-[2-[(3-methoxybenzyl)carbamoyl]-6-methylpyridin-4-yl]-2H-tetrazol-2-yl)methyl]cyclohexanecarboxylic acid; Homo sapiens [Schnute 2010]
- 4-[(5-[2-[(3-methoxybenzyl)carbamoyl]pyridin-4-yl]-2H-tetrazol-2-yl)methyl]benzoic acid; Homo sapiens [Schnute 2010]
- 4-[(5-[2-[(4-chlorobenzyl)carbamoyl]pyridin-4-yl]-2H-tetrazol-2-yl)methyl]benzoic acid; Homo sapiens [Schnute 2010]
- 4-[(5-[2-[(4-fluoro-3-hydroxybenzyl)carbamoyl]-6-methylpyridin-4-yl]-2H-tetrazol-2-yl)methyl]cyclohexanecarboxylic acid; Homo sapiens [Schnute 2010]
- 4-[(5-[2-[(4-fluoro-3-methoxybenzyl)carbamoyl]-6-methylpyridin-4-yl]-2H-tetrazol-2-yl)methyl]cyclohexanecarboxylic acid; Homo sapiens [Schnute 2010]
- 4-[(5-[2-[(4-fluoro-3-methylbenzyl)carbamoyl]-6-methylpyridin-4-yl]-2H-tetrazol-2-yl)methyl]cyclohexanecarboxylic acid; Homo sapiens [Schnute 2010]
- 4-[(5-[2-[(4-fluorobenzyl)carbamoyl]-6-methylpyridin-4-yl]-2H-tetrazol-2-yl)methyl]benzoic acid; Homo sapiens [Schnute 2010]
- 4-[(5-[2-[(4-fluorobenzyl)carbamoyl]-6-methylpyridin-4-yl]-2H-tetrazol-2-yl)methyl]cyclohexanecarboxylic acid; Homo sapiens [Schnute 2010]
- 4-[(5-[2-[(4-fluorobenzyl)carbamoyl]pyridin-4-yl]-2H-tetrazol-2-yl)methyl]benzoic acid; Homo sapiens [Schnute 2010]
- 4-[(5-[2-[(4-methoxybenzyl)carbamoyl]-6-methylpyridin-4-yl]-2H-tetrazol-2-yl)methyl]benzoic acid; Homo sapiens [Schnute 2010]
- 4-[(5-[2-[(4-methoxybenzyl)carbamoyl]-6-methylpyridin-4-yl]-2H-tetrazol-2-yl)methyl]cyclohexanecarboxylic acid; Homo sapiens [Schnute 2010]
- 4-[(5-[2-[(4-methoxybenzyl)carbamoyl]pyridin-4-yl]-2H-tetrazol-2-yl)methyl]benzoic acid; Homo sapiens [Schnute 2010]
- 4-[([3-[(3-methoxybenzyl)carbamoyl]benzoyl]amino)methyl]benzoic acid; Homo sapiens [Schnute 2010]
- 4-[([3-[2-(3-methoxybenzyl)-2H-tetrazol-5-yl]benzoyl]amino)methyl]benzoic acid; Homo sapiens [Schnute 2010]
- 4-[([3-[2-(4-methoxybenzyl)-2H-tetrazol-5-yl]benzoyl]amino)methyl]benzoic acid; Homo sapiens [Schnute 2010]
- 4-[([[5-(1H-indol-5-yl)-1-methyl-1H-pyrazol-3-yl]carbonyl]amino)methyl]benzoic acid; Homo sapiens [Taylor 2011]
- 4-[(R)-(benzo[b]thiophene-2-sulfonylamino)-carboxy-methyl]-piperidine-1-carboxylic acid tert-butyl ester; Homo sapiens [Monovich 2009]
- 4-[(R)-(benzofuran-2-sulfonylamino)-carboxy-methyl]-piperidine-1-carboxylic acid tert-butyl ester; Homo sapiens [Monovich 2009]
- 4-[(R)-carboxy-(4'-dimethylamino-biphenyl-4-sulfonylamino)-methyl]-piperidine-1-carboxylic acid tert-butyl ester; Homo sapiens [Monovich 2009]
- 4-[(R)-carboxy-(4'-ethoxybiphenyl-4-sulfonylamino)-methyl]-piperidine-1-carboxylic acid tert-butyl ester; Homo sapiens [Monovich 2009]
- 4-[(R)-carboxy-(4'-fluorobiphenyl-4-sulfonylamino)-methyl]-piperidine-1-carboxylic acid tert-butyl ester; Homo sapiens [Monovich 2009]
- 4-[(R)-carboxy-(4'-methoxybiphenyl-4-sulfonylamino)-methyl]-piperidine-1-carboxylic acid tert-butyl ester; Homo sapiens [Monovich 2009]
- 4-[(R)-carboxy-(4'-methylbiphenyl-4-sulfonylamino)-methyl]-piperidine-1-carboxylic acid tert-butyl ester; Homo sapiens [Monovich 2009]
- 4-[(R)-carboxy-(5-phenylthiophene-2-sulfonylamino)-methyl]-piperidine-1-carboxylic acid tert-butyl ester; Homo sapiens [Monovich 2009]
- 4-[(R)-carboxy-(5-pyridin-2-yl-thiophene-2-sulfonylamino)-methyl]-piperidine-1-carboxylic acid tert-butyl ester; Homo sapiens [Monovich 2009]
- 4-[(R)-carboxy-(5-pyridin-4-yl-thiophene-2-sulfonylamino)-methyl]-piperidine-1-carboxylic acid tert-butyl ester; Homo sapiens [Monovich 2009]
- 4-[(R)-carboxy-[5-(3',4'-difluorophenyl)-furan-2-sulfonylamino]-methyl]-piperidine-1-carboxylic acid tert-butyl ester; Homo sapiens [Monovich 2009]
- 4-[(R)-carboxy-[5-(3',4'-methylenedioxyphenyl)-furan-2-sulfonylamino]-methyl]-piperidine-1-carboxylic acid tert-butyl ester; Homo sapiens [Monovich 2009]
- 4-[(R)-carboxy-[5-(3,4-dimethoxyphenyl)-thiophene-2-sulfonylamino]-methyl]-piperidine-1-carboxylic acid tert-butyl ester; Homo sapiens [Monovich 2009]
- 4-[(R)-carboxy-[5-(3-ethoxyphenyl)-thiophene-2-sulfonylamino]-methyl]-piperidine-1-carboxylic acid tert-butyl ester; Homo sapiens [Monovich 2009]
- 4-[(R)-carboxy-[5-(4'-ethoxyphenyl)-thiophene-2-sulfonylamino]-methyl]-piperidine-1-carboxylic acid 1-ethyl-propyl ester; Homo sapiens [Monovich 2009]
- 4-[(R)-carboxy-[5-(4'-ethoxyphenyl)-thiophene-2-sulfonylamino]-methyl]-piperidine-1-carboxylic acid 4-tetrahydropyranyl ester; Homo sapiens [Monovich 2009]
- 4-[(R)-carboxy-[5-(4'-ethoxyphenyl)-thiophene-2-sulfonylamino]-methyl]-piperidine-1-carboxylic acid butyl ester; Homo sapiens [Monovich 2009]
- 4-[(R)-carboxy-[5-(4'-ethoxyphenyl)-thiophene-2-sulfonylamino]-methyl]-piperidine-1-carboxylic acid cyclohexyl ester; Homo sapiens [Monovich 2009]
- 4-[(R)-carboxy-[5-(4'-ethoxyphenyl)-thiophene-2-sulfonylamino]-methyl]-piperidine-1-carboxylic acid ethyl ester; Homo sapiens [Monovich 2009]
- 4-[(R)-carboxy-[5-(4'-ethoxyphenyl)-thiophene-2-sulfonylamino]-methyl]-piperidine-1-carboxylic acid iso-butyl ester; Homo sapiens [Monovich 2009]
- 4-[(R)-carboxy-[5-(4'-ethoxyphenyl)-thiophene-2-sulfonylamino]-methyl]-piperidine-1-carboxylic acid iso-propyl ester (inhibitor of MMP-13 having no activity against MMP-1 (collagenase-1) or tumor necrosis factor-R converting enzyme); Homo sapiens [Monovich 2009]
- 4-[(R)-carboxy-[5-(4'-ethoxyphenyl)-thiophene-2-sulfonylamino]-methyl]-piperidine-1-carboxylic acid iso-propyl ester (orally active carboxylic acid-derived MMP-13 inhibitor with subnanomolar potency is identified and tested in a rat intraarticular injection model. Greater than 20000fold in vitro selectivity for MMP-13 over MMP-1 is achieved); Rattus norvegicus [Monovich 2009]
- 4-[(R)-carboxy-[5-(4'-ethoxyphenyl)-thiophene-2-sulfonylamino]-methyl]-piperidine-1-carboxylic acid methyl ester; Homo sapiens [Monovich 2009]
- 4-[(R)-carboxy-[5-(4'-ethoxyphenyl)-thiophene-2-sulfonylamino]-methyl]-piperidine-1-carboxylic acid neopentyl ester; Homo sapiens [Monovich 2009]
- 4-[(R)-carboxy-[5-(4'-ethoxyphenyl)-thiophene-2-sulfonylamino]-methyl]-piperidine-1-carboxylic acid propyl ester; Homo sapiens [Monovich 2009]
- 4-[(R)-carboxy-[5-(4'-ethoxyphenyl)-thiophene-2-sulfonylamino]-methyl]-piperidine-1-carboxylic acid tert-butyl ester; Homo sapiens [Monovich 2009]
- 4-[(R)-carboxy-[5-(4'-hydroxyphenyl)-thiophene-2-sulfonylamino]-methyl]-piperidine-1-carboxylic acid iso-propyl ester; Homo sapiens [Monovich 2009]
- 4-[(R)-carboxy-[5-(4'-iso-propoxyphenyl)-thiophene-2-sulfonylamino]-methyl]-piperidine-1-carboxylic acid iso-propyl ester; Homo sapiens [Monovich 2009]
- 4-[(R)-carboxy-[5-(4'-methoxyphenyl)-thiophene-2-sulfonylamino]-methyl]-piperidine-1-carboxylic acid iso-propyl ester; Homo sapiens [Monovich 2009]
- 4-[(R)-carboxy-[5-(4'-methylphenyl)-thiophene-2-sulfonylamino]-methyl]-piperidine-1-carboxylic acid iso-propyl ester; Homo sapiens [Monovich 2009]
- 4-[(R)-carboxy-[5-(4'-N,N-dimethylaminophenyl)-thiophene-2-sulfonylamino]-methyl]-piperidine-1-carboxylic acid; Homo sapiens [Monovich 2009]
- 4-[(R)-carboxy-[5-(4'-n-propoxyphenyl)-thiophene-2-sulfonylamino]-methyl]-piperidine-1-carboxylic acid; Homo sapiens [Monovich 2009]
- 4-[(R)-carboxy-[5-(4'-piperidin-1-yl-phenyl)-thiophene-2-sulfonylamino]-methyl]piperidine-1-carboxylic acid iso-propyl ester; Homo sapiens [Monovich 2009]
- 4-[(R)-carboxy-[5-(4'-piperidin-1-yl-phenyl)-thiophene-2-sulfonylamino]-methyl]piperidine-1-carboxylic acid tert-butyl ester; Homo sapiens [Monovich 2009]
- 4-[(R)-carboxy-[5-(4'-trifluoromethoxyphenyl)-thiophene-2-sulfonylamino]-methyl]-piperidine-1-carboxylic acid iso-propyl ester; Homo sapiens [Monovich 2009]
- 4-[(R)-carboxy-[5-(4'-trifluoromethylphenyl)-furan-2-sulfonylamino]-methyl]-piperidine-1-carboxylic acid tert-butyl ester; Homo sapiens [Monovich 2009]
- 4-[(R)-carboxy-[5-(4'-trifluoromethylphenyl)-thiophene-2-sulfonylamino]-methyl]-piperidine-1-carboxylic acid iso-propyl ester; Homo sapiens [Monovich 2009]
- 4-[(R)-carboxy-[5-phenylthiophene-2-sulfonylamino]-methyl]piperidine-1-carboxylic acid iso-propyl ester; Homo sapiens [Monovich 2009]
- 4-[2-([6-fluoro-2-[([[3-(methyloxy)phenyl]methyl]amino)-carbonyl]-4-oxo-3,4-dihydroquinazolin-5-yl]oxy)ethyl]-benzoic acid (inhibitor exhibits excellent potency and selectivity for MMP-13 over other MMPs. No overt toxicity is observed in a preliminary repeat dose oral toxicity study of compound in rats. A single oral dose of the monosodium salt significantly reduces degradation products released from articular cartilage into the joint cavity in a rat MIA model in vivo); Homo sapiens [Nara 2014b]
- 4-[2-[4-(4-[[5-(2-ethoxyethyl)-2,4,6-trioxohexahydropyrimidin-5-yl]oxy]phenoxy)phenyl]-1,3-oxazol-4-yl]benzonitrile; Homo sapiens [Li 2011]
- 4-[4-(2,6,8,10-tetraoxo-1,7,9-triazaspiro[4.5]dec-1-yl)phenoxy]benzoic acid (comparison of selectivity with other matrix metalloproteinases); Homo sapiens [Kim 2005]
- 4-[4-(methylcarbamoyl)phenoxy]-N-(pyridin-4-ylmethyl)benzamide; Homo sapiens [De Savi 2011]
- 4-[4-[(3-hydroxy-1-azabicyclo[2.2.2]oct-3-yl)ethynyl]phenoxy]-N-(pyridin-4-ylmethyl)benzamide; Homo sapiens [De Savi 2011]
- 4-[4-[(3-methoxy-1-azabicyclo[2.2.2]oct-3-yl)ethynyl]phenoxy]-N-(pyrimidin-4-ylmethyl)benzamide; Homo sapiens [De Savi 2011]
- 4-[4-[(E)-2-(1-azabicyclo[2.2.2]oct-2-en-3-yl)ethenyl]phenoxy]-N-(pyridin-4-ylmethyl)benzamide; Homo sapiens [De Savi 2011]
- 4-[4-[(E)-2-(1-azabicyclo[2.2.2]oct-2-en-3-yl)ethenyl]phenoxy]-N-(pyrimidin-4-ylmethyl)benzamide; Homo sapiens [De Savi 2011]
- 4-[4-[(E)-2-(3-hydroxy-1-azabicyclo[2.2.2]oct-3-yl)ethenyl]phenoxy]-N-(pyrimidin-4-ylmethyl)benzamide; Homo sapiens [De Savi 2011]
- 4-[4-[2-(3-hydroxy-1-azabicyclo[2.2.2]oct-3-yl)ethyl]phenoxy]-N-(pyrimidin-4-ylmethyl)benzamide; Homo sapiens [De Savi 2011]
- 4-[[([5-[2-(ethoxycarbonyl)-1H-indol-5-yl]-1-methyl-1H-pyrazol-3-yl]carbonyl)amino]methyl]benzoic acid; Homo sapiens [Taylor 2011]
- 4-[[([5-[2-(ethoxymethyl)-1H-indol-5-yl]-1-methyl-1H-pyrazol-3-yl]carbonyl)amino]methyl]benzoic acid; Homo sapiens [Taylor 2011]
- 4-[[1-methyl-2,4-dioxo-6-(3-phenylprop-1-yn-1-yl)-1,4-dihydroquinazolin-3(2H)-yl]methyl]benzoic acid; Homo sapiens [Schnute 2010, De Savi 2011]
- 4-[[1-methyl-2,4-dioxo-6-(3-phenylprop-1-yn-1-yl)-1,4-dihydroquinazolin-3(2H)-yl]methyl]benzoic acid (noncompetitive, extremely selective for inhibition of MMP13 over all other MMPs); Homo sapiens [Li 2011]
- 4-[[4-(3-[[4-(dimethylamino)benzoyl]amino]propoxy)phenyl]sulfonyl]-N-hydroxytetrahydro-2H-pyran-4-carboxamide; Homo sapiens [Fobian 2011]
- 4-[[4-(4-[[1-ethynyl-1,3-dimethyl-3-(prop-2-yn-1-yl)triazan-2-yl]carbonyl]piperidin-1-yl)phenyl]sulfonyl]-N-hydroxytetrahydro-2H-pyran-4-carboxamide; Homo sapiens [Kolodziej 2010b]
- 4-[[4-(4-[[4-(2,3-dimethylphenyl)piperazin-1-yl]carbonyl]piperidin-1-yl)phenyl]sulfonyl]-N-hydroxy-1-(2-methoxyethyl)piperidine-4-carboxamide; Homo sapiens [Kolodziej 2010b]
- 4-[[4-(4-[[4-(2,3-dimethylphenyl)piperazin-1-yl]carbonyl]piperidin-1-yl)phenyl]sulfonyl]-N-hydroxytetrahydro-2H-pyran-4-carboxamide; Homo sapiens [Kolodziej 2010b]
- 4-[[4-(4-[[4-(dimethylamino)phenyl]amino]-4-oxobutoxy)phenyl]sulfonyl]-N-hydroxytetrahydro-2H-pyran-4-carboxamide; Homo sapiens [Fobian 2011]
- 4-[[4-([5-[4-(dimethylamino)phenyl]-5-oxopentyl]oxy)phenyl]sulfonyl]-N-hydroxytetrahydro-2H-pyran-4-carboxamide (MMP-13 selective); Homo sapiens [Fobian 2011]
- 4-[[4-oxo-6-(3-phenylprop-1-yn-1-yl)quinazolin-3(4H)-yl]methyl]benzoic acid; Homo sapiens [Li 2011]
- 4-[[5-(2-[[3-(trifluoromethyl)benzyl]carbamoyl]pyridin-4-yl)-2H-tetrazol-2-yl]methyl]benzoic acid; Homo sapiens [Schnute 2010]
- 4-[[5-(2-[[4-fluoro-3-(trifluoromethyl)benzyl]carbamoyl]-6-methylpyridin-4-yl)-2H-tetrazol-2-yl]methyl]cyclohexanecarboxylic acid; Homo sapiens [Schnute 2010]
- 4-[[5-(2-methyl-6-[[3-(propan-2-yloxy)benzyl]carbamoyl]pyridin-4-yl)-2H-tetrazol-2-yl]methyl]cyclohexanecarboxylic acid; Homo sapiens [Schnute 2010]
- 4-[[5-(2-methyl-6-[[3-(trifluoromethyl)benzyl]carbamoyl]pyridin-4-yl)-2H-tetrazol-2-yl]methyl]benzoic acid; Homo sapiens [Schnute 2010]
- 4-[[6-(2-[3-[3-(hydroxyamino)-3-oxopropoxy]phenyl]-1,3-oxazol-5-yl)-4-oxoquinazolin-3(4H)-yl]methyl]benzoic acid; Homo sapiens [Li 2011]
- 4-[carboxy-[5-(4-N,N-dimethylaminophenyl)-thiophene-2-sulfonylamino]-methyl]-piperidine-1-carboxylic acid tert-butyl ester; Homo sapiens [Monovich 2009]
- 4-[carboxy-[5-(6-methoxy-pyridin-3-yl)-thiophene-2-sulfonylamino]-methyl]-piperidine-1-carboxylic acid tert-butyl ester; Homo sapiens [Monovich 2009]
- 4-methoxy-N,N'-bis(pyridin-3-ylmethyl)benzene-1,3-dicarboxamide (competitive); Homo sapiens [Li 2011]
- 4-methoxy-N-(pyridin-4-ylmethyl)benzamide; Homo sapiens [De Savi 2011]
- 4-oxo-N-[[40-([[(5-oxo-4,5-dihydro-1H-1,2,4-triazol-3-yl)methyl]sulfonyl]methyl)biphenyl-3-yl]methyl]-3,4-dihydroquinazoline-2-carboxamide (compound exhibits excellent potency and selectivity (greater than 170fold) over MMP1, 2, 3, 7, 8, 9, 10, 12, and 14 and tumor necrosis factor-alpha converting enzyme); Homo sapiens [Nara 2016]
- 4-phenoxy-N-(pyridin-4-ylmethyl)benzamide; Homo sapiens [De Savi 2011]
- 5-(2-ethoxyethyl)-5-[4-[4-(1,3,4-oxadiazol-2-yl)phenoxy]phenoxy]pyrimidine-2,4,6(1H,3H,5H)-trione; Homo sapiens [Li 2011]
- 5-(3,4-difluorobenzyl)-7-methyl-4,6-dioxo-N-[[2-(3-sulfanylpropoxy)pyridin-4-yl]methyl]-3a,4,5,6-tetrahydrothieno[3,2-c]pyridine-2-carboxamide; Homo sapiens [Li 2011]
- 5-(4-chlorophenoxy)-5-methylpyrimidine-2,4,6(1H,3H,5H)-trione; Homo sapiens [Li 2011]
- 5-(4-chlorophenyl)-N-[(1S)-1-cyclohexyl-2-(methylamino)-2-oxoethyl]furan-2-carboxamide; Homo sapiens [Gao 2010]
- 5-(4-chlorophenyl)-N-[(1S)-1-cyclohexyl-2-(methylamino)-2-oxoethyl]furan-2-carboxamide (discovery and optimization of potency and selectivity of the non-Zn-chelating MMP-13 inhibitor with the aid of protein co-crystal structural information, binding mode, overview. 1 binds in the active site region despite not interacting with the catalytic zinc); Homo sapiens [Heim-Riether 2009]
- 5-(5-chloropyridin-2-yl)-N-[(1S)-1-cyclohexyl-2-(methylamino)-2-oxoethyl]furan-2-carboxamide; Homo sapiens [Heim-Riether 2009]
- 5-[3-[(4-carboxybenzyl)carbamoyl]-1-methyl-1H-pyrazol-5-yl]-1H-indole-2-carboxylic acid; Homo sapiens [Taylor 2011]
- 5-[3-[(acetylamino)methyl]phenyl]-N-[(1S)-1-cyclohexyl-2-(methylamino)-2-oxoethyl]furan-2-carboxamide; Homo sapiens [Gao 2010]
- 5-[4-(1-benzofuran-2-ylmethoxy)phenyl]-N-[(1S)-1-cyclohexyl-2-(methylamino)-2-oxoethyl]furan-2-carboxamide; Homo sapiens [Heim-Riether 2009]
- 5-[4-(1H-imidazol-1-yl)phenyl]-4-methyl-1,2-dihydro-3H-pyrazol-3-one; Homo sapiens [Li 2011]
- 5-[4-(acetylamino)phenyl]-N-[(1S)-1-cyclohexyl-2-(methylamino)-2-oxoethyl]furan-2-carboxamide; Homo sapiens [Heim-Riether 2009]
- 5-hexyl-5-(4-phenoxyphenoxy)pyrimidine-2,4,6(1H,3H,5H)-trione; Homo sapiens [Li 2011]
- 5-methyl-5-(4-phenoxyphenoxy)pyrimidine-2,4,6(1H,3H,5H)-trione; Homo sapiens [Li 2011]
- 6-hydroxy-2-(methylsulfanyl)-4-pyrimidinecarboxylic acid (binding structure, modelling, overview); Homo sapiens [Kothapalli 2010]
- AG1296 (a platelet-derived growth factor receptor inhibitor, shows several physiological effects, overview); Mus musculus [Yang 2009]
- alendronate (inhibits the in vitro invasion and random cell migration, 99% inhibition at 0.4 mM and physiological Ca2+-concentration, 67% inhibition at 0.4 mM and high Ca2+-concentration); Homo sapiens [Heikkilae 2002]
- ALS 1-0635 (noncompetitive); Bos taurus, Homo sapiens, Rattus norvegicus [Baragi 2009]
- BB94 (a broadspectrum MMP inhibitor, significantly inhibits keratinocyte migration); Mus musculus [Hattori 2009]
- benzyl 6-benzyl-5,7-dioxo-6,7-dihydro-5H-[1,3]thiazolo[3,2-c]pyrimidine-2-carboxylate (competitive, does not ligate the catalytic zinc, zinc binding is unnecessary to achieve nanomolar affinity, extremely selective for inhibition of MMP13 over all other MMPs); Homo sapiens [Li 2011]
- bone morphogenetic protein 2 (down-regulation of enzyme expression in osteoblasts, can be overcome by noggin); Homo sapiens [Leeman 2002]
- bone morphogenetic protein 4 (down-regulation of enzyme expression in osteoblasts, can be overcome by noggin); Homo sapiens [Leeman 2002]
- bone morphogenetic protein 6 (down-regulation of enzyme expression in osteoblasts, can be overcome by noggin); Homo sapiens [Leeman 2002]
- CGS027023; Homo sapiens [Tommasi 2011]
- cilostazol (docking-based screening of existing drugs and binding free-energy calculation suggests eltrombopag, cilostazol and domperidone as potential MMP-13 inhibitors); Homo sapiens [Satish Kumar 2019]
- cipemastat; Homo sapiens [Monovich 2009]
- CL 82198 (specific inhibitor); Homo sapiens, Mus musculus [Meierjohann 2010]
- CL-82198; Mus musculus [Waldron 2018]
- CL-82198 (a specific MMP-13 inhibitor, inhibits also the metastatic activity of chloramphenicol-treated cells); Homo sapiens [Li 2010]
- clodronate (77% inhibition at 0.4 mM and physiological Ca2+-concentration, 35.7% inhibition at 0.4 mM and high Ca2+-concentration); Homo sapiens [Heikkilae 2002]
- CP-471474; Homo sapiens, Mus musculus [Mak 2010]
- Cu2+ (10 mM, 15% residual activity); Cervus nippon [Zhang 2016]
- domperidone (docking-based screening of existing drugs and binding free-energy calculation suggests eltrombopag, cilostazol and domperidone as potential MMP-13 inhibitors); Homo sapiens [Satish Kumar 2019]
- EDTA (10 mM, 1% residual activity); Cervus nippon [Zhang 2016]
- eltrombopag (docking-based screening of existing drugs and binding free-energy calculation suggests eltrombopag, cilostazol and domperidone as potential MMP-13 inhibitors); Homo sapiens [Satish Kumar 2019]
- ethyl 5-(1-methyl-1H-imidazol-5-yl)-1H-indole-2-carboxylate; Homo sapiens [Taylor 2011]
- ethyl 5-(1-methyl-3-[[(6-oxo-1,6-dihydropyridin-3-yl)methyl]carbamoyl]-1H-pyrazol-5-yl)-1H-indole-2-carboxylate; Homo sapiens [Taylor 2011]
- ethyl 5-(3-methylpyridin-4-yl)-1H-indole-2-carboxylate; Homo sapiens [Taylor 2011]
- ethyl 5-(acetylamino)-1H-indole-2-carboxylate; Homo sapiens [Taylor 2011]
- ethyl 5-(pyridin-2-yl)-1H-indole-2-carboxylate; Homo sapiens [Taylor 2011]
- ethyl 5-(pyridin-3-yl)-1H-indole-2-carboxylate; Homo sapiens [Taylor 2011]
- ethyl 5-(pyridin-4-yl)-1H-indole-2-carboxylate; Homo sapiens [Taylor 2011]
- ethyl 5-[(methylsulfonyl)amino]-1H-indole-2-carboxylate; Homo sapiens [Taylor 2011]
- ethyl 5-[1-methyl-3-[(pyridin-4-ylmethyl)carbamoyl]-1H-pyrazol-5-yl]-1H-indole-2-carboxylate; Homo sapiens [Taylor 2011]
- ethyl 5-[3-(methoxycarbonyl)-1-methyl-1H-pyrazol-5-yl]-1H-indole-2-carboxylate; Homo sapiens [Taylor 2011]
- ethyl 5-[5-methyl-2-[(pyridin-4-ylmethyl)carbamoyl]pyridin-4-yl]-1H-indole-2-carboxylate; Homo sapiens [Taylor 2011]
- ethyl 5-carbamoyl-1H-indole-2-carboxylate; Homo sapiens [Taylor 2011]
- ethyl 5-phenyl-1H-indole-2-carboxylate; Homo sapiens [Taylor 2011]
- Fe2+ (10 mM, 9% residual activity); Cervus nippon [Zhang 2016]
- furin (inhibition of enzyme induction by TGFbeta1 in chondrocytes); Homo sapiens [Leeman 2002]
- hydroxamate inhibitor RS-113456 (a diphenyl ether sulfon compound, complexing of the enzyme via His205 and Glu202); Mus musculus [Botos 1999]
- hydroxamic acid inhibitor CGS 27023 (complex formation with the catalytic fragment of the enzyme, inhibitor binding mechanism); Homo sapiens [Zhang 2000]
- hydroxamic acid inhibitor WAY-151693 (complex formation with the catalytic fragment of the enzyme); Homo sapiens [Moy 2000]
- hydroxamic acid-based inhibitor CT1399; Homo sapiens [Knaeuper 1996]
- hydroxamic acid-based inhibitor CT1847; Homo sapiens [Knaeuper 1996]
- ilomastat (a broad-spectrum MMP inhibitor); Bos taurus, Homo sapiens [Baragi 2009]
- mannose-6-phosphate/insulin-like growth factor 2 receptor (inhibition of enzyme induction by TGFbeta1 in chondrocytes); Homo sapiens [Leeman 2002]
- marimastat (a nonselective inhibitor); Rattus norvegicus [Li 2011]
- marimastat (the intact peptide backbone scaffold is optimum to fix the inhibitor into the rigid environment of the MMP13 binding site); Homo sapiens [Filomia 2012]
- matrix metalloprotease inhibitor GW9471 (broad spectrum); Homo sapiens [Deng 2000]
- methyl 3-[4-(1H-imidazol-1-yl)phenyl]propanoate; Homo sapiens [Li 2011]
- methyl 4-[4-(2,6,8,10-tetraoxo-1,7,9-triazaspiro[4.5]dec-1-yl)phenoxy]benzoate (comparison of selectivity with other matrix metalloproteinases); Homo sapiens [Kim 2005]
- Mg2+ (10 mM, 38% residual activity); Cervus nippon [Zhang 2016]
- minocycline (inhibits MMP-13 activity in synoviocytes); Homo sapiens [Fortier 2010]
- Mn2+ (10 mM, 2.5% residual activity); Cervus nippon [Zhang 2016]
- N,N'-bis(3-methoxybenzyl)benzene-1,3-dicarboxamide; Homo sapiens [Schnute 2010]
- N,N'-bis(3-methylbenzyl)pyrimidine-4,6-dicarboxamide (50% inhibition at 72 nM); Homo sapiens [Engel 2005]
- N,N'-bis(3-methylbenzyl)pyrimidine-4,6-dicarboxamide (a MMP13-specific inhibitor); Rattus norvegicus [Li 2011]
- N,N'-bis(3-methylbenzyl)pyrimidine-4,6-dicarboxamide (extremely selective for inhibition of MMP13 over all other MMPs); Homo sapiens [Li 2011]
- N,N'-bis(4-fluoro-3-methylbenzyl)pyrimidine-4,6-dicarboxamide (50% inhibition at 8 nM); Homo sapiens [Engel 2005]
- N,N'-bis(pyridin-3-ylmethyl)pyrimidine-4,6-dicarboxamide; Homo sapiens [Schnute 2010, Li 2011, De Savi 2011]
- N,N'-bis(pyridin-3-ylmethyl)pyrimidine-4,6-dicarboxamide (50% inhibition at 6600 nM); Homo sapiens [Engel 2005]
- N,N'-dibenzylpyrimidine-4,6-dicarboxamide (50% inhibition at 400 nM); Homo sapiens [Engel 2005]
- N,N-bis(2,6-dimethylmorpholin-4-yl)-1-(4-[[4-(hydroxycarbamoyl)tetrahydro-2H-pyran-4-yl]sulfonyl]phenyl)piperidine-4-carboxamide; Homo sapiens [Kolodziej 2010b]
- N,N-bis(3,5-dimethylpiperidin-1-yl)-1-(4-[[4-(hydroxycarbamoyl)tetrahydro-2H-pyran-4-yl]sulfonyl]phenyl)piperidine-4-carboxamide; Homo sapiens [Kolodziej 2010b]
- N,N-bis(4-acetylpiperazin-1-yl)-1-(4-[[4-(hydroxycarbamoyl)tetrahydro-2H-pyran-4-yl]sulfonyl]phenyl)piperidine-4-carboxamide; Homo sapiens [Kolodziej 2010b]
- N,N-bis(7,8-dimethoxy-3,4-dihydroisoquinolin-2(1H)-yl)-1-(4-[[4-(hydroxycarbamoyl)tetrahydro-2H-pyran-4-yl]sulfonyl]phenyl)piperidine-4-carboxamide; Homo sapiens [Kolodziej 2010b]
- N,N-bis[4-(2,4-dimethylphenyl)piperazin-1-yl]-1-(4-[[4-(hydroxycarbamoyl)tetrahydro-2H-pyran-4-yl]sulfonyl]phenyl)piperidine-4-carboxamide; Homo sapiens [Kolodziej 2010b]
- N,N-bis[4-(2-fluorophenyl)piperazin-1-yl]-1-(4-[[4-(hydroxycarbamoyl)tetrahydro-2H-pyran-4-yl]sulfonyl]phenyl)piperidine-4-carboxamide; Homo sapiens [Kolodziej 2010b]
- N,N-bis[4-(4-acetylphenyl)piperazin-1-yl]-1-(4-[[4-(hydroxycarbamoyl)tetrahydro-2H-pyran-4-yl]sulfonyl]phenyl)piperidine-4-carboxamide; Homo sapiens [Kolodziej 2010b]
- N,N-bis[4-(4-fluorophenyl)piperazin-1-yl]-1-(4-[[4-(hydroxycarbamoyl)tetrahydro-2H-pyran-4-yl]sulfonyl]phenyl)piperidine-4-carboxamide; Homo sapiens [Kolodziej 2010b]
- N,N-bis[4-[1-(dimethylamino)ethyl]piperazin-1-yl]-1-(4-[[4-(hydroxycarbamoyl)tetrahydro-2H-pyran-4-yl]sulfonyl]phenyl)piperidine-4-carboxamide; Homo sapiens [Kolodziej 2010b]
- N,N-di(3,4-dihydroisoquinolin-2(1H)-yl)-1-(4-[[4-(hydroxycarbamoyl)tetrahydro-2H-pyran-4-yl]sulfonyl]phenyl)piperidine-4-carboxamide; Homo sapiens [Kolodziej 2010b]
- N-(2-hydroxyethyl)-4-(4-methylphenoxy)benzamide; Homo sapiens [De Savi 2011]
- N-(3-methoxybenzyl)-4-(4-methylphenoxy)benzamide; Homo sapiens [De Savi 2011]
- N-(3-methoxybenzyl)-4-oxo-3,4-dihydroquinazoline-2-carboxamide (lead compound for the development of thieno[2,3-d]pyrimidine-2-carboxamide inhibitors); Homo sapiens [Nara 2014a]

References:
[Heikkilae 2002] Heikkilae, P.; Teronen, O.; Moilanen, M.; Konttinen, Y.T.; Hanemaaijer, R.; Laitinen, M.; Maisi, P.; van der Pluijm, G.; Bartlett, J.D.; Salo, T.; Sorsa, T. Bisphosphonates inhibit stromelysin-1 (MMP-3), matrix metalloelastase (MMP-12), collagenase-3 (MMP-13) and enamelysin (MMP-20), but not urokinase-type plasminogen activator, and diminish invasion and migration of human malignant and endothelial cell lines (2002), Anticancer Drugs, 13, 245-254.
[Leeman 2002] Leeman, M.F.; Curran, S.; Murray, G.I. The structure, regulation, and function of human matrix metalloproteinase-13 (2002), Crit. Rev. Biochem. Mol. Biol., 37, 149-166.
[Knaeuper 1996] Knaeuper, V.; Lopez-Otin, C.; Smith, B.; Knight, G.; Murphy, G. Biochemical characterization of human collagenase-3 (1996), J. Biol. Chem., 271, 1544-1550.
[Deng 2000] Deng, S.J.; Bickett, D.M.; Mitchell, J.L.; Lambert, M.H.; Blackburn, R.K.; Carter, H.L., 3rd; Neugebauer, J.; Pahel, G.; Weiner, M.P.; Moss, M.L. Substrate specificity of human collagenase 3 assessed using a phage-displayed peptide library (2000), J. Biol. Chem., 275, 31422-31427.
[Botos 1999] Botos, I.; Meyer, E.; Swanson, S.M.; Lemaitre, V.; Eeckhout, Y.; Meyer, E.F. Structure of recombinant mouse collagenase-3 (MMP-13) (1999), J. Mol. Biol., 292, 837-844.
[Zhang 2000] Zhang, X.; Gonnella, N.C.; Koehn, J.; Pathak, N.; Ganu, V.; Melton, R.; Parker, D.; Hu, S.I.; Nam, K.Y. Solution structure of the catalytic domain of human collagenase-3 (MMP-13) complexed to a potent non-peptidic sulfonamide inhibitor: binding comparison with stromelysin-1 and collagenase-1 (2000), J. Mol. Biol., 301, 513-524.
[Moy 2000] Moy, F.J.; Chanda, P.K.; Chen, J.M.; Cosmi, S.; Edris, W.; Levin, J.I.; Powers, R. High-resolution solution structure of the catalytic fragment of human collagenase-3 (MMP-13) complexed with a hydroxamic acid inhibitor (2000), J. Mol. Biol., 302, 671-689.
[Kim 2005] Kim, S.H.; Pudzianowski, A.T.; Leavitt, K.J.; Barbosa, J.; McDonnell, P.A.; Metzler, W.J.; Rankin, B.M.; Liu, R.; Vaccaro, W.; Pitts, W. Structure-based design of potent and selective inhibitors of collagenase-3 (MMP-13) (2005), Bioorg. Med. Chem. Lett., 15, 1101-1106.
[Engel 2005] Engel, C.K.; Pirard, B.; Schimanski, S.; Kirsch, R.; Habermann, J.; Klingler, O.; Schlotte, V.; Weithmann, K.U.; Wendt, K.U. Structural basis for the highly selective inhibition of MMP-13 (2005), Chem. Biol., 12, 181-189.
[Monovich 2009] Monovich, L.G.; Tommasi, R.A.; Fujimoto, R.A.; Blancuzzi, V.; Clark, K.; Cornell, W.D.; Doti, R.; Doughty, J.; Fang, J.; Farley, D.; Fitt, J.; Ganu, V.; Goldberg, R.; Goldstein, R.; Lavoie, S.; Kulathila, R.; Macchia, W.; Parker, D.T.; Melton, R.; OByrne, E.; Pastor, G.; Pellas, T.; Quadros, E.; Reel, N. Discovery of potent, selective, and orally active carboxylic acid based inhibitors of matrix metalloproteinase-13 (2009), J. Med. Chem., 52, 3523-3538.
[Hattori 2009] Hattori, N.; Mochizuki, S.; Kishi, K.; Nakajima, T.; Takaishi, H.; DArmiento, J.; Okada, Y. MMP-13 plays a role in keratinocyte migration, angiogenesis, and contraction in mouse skin wound healing (2009), Am. J. Pathol., 175, 533-546.
[Baragi 2009] Baragi, V.M.; Becher, G.; Bendele, A.M.; Biesinger, R.; Bluhm, H.; Boer, J.; Deng, H.; Dodd, R.; Essers, M.; Feuerstein, T. et al. A new class of potent matrix metalloproteinase 13 inhibitors for potential treatment of osteoarthritis: Evidence of histologic and clinical efficacy without musculoskeletal toxicity in rat models (2009), Arthritis Rheum., 60, 2008-2018.
[Heim-Riether 2009] Heim-Riether, A.; Taylor, S.J.; Liang, S.; Gao, D.A.; Xiong, Z.; Michael August, E.; Collins, B.K.; Farmer, B.T.; Haverty, K.; Hill-Drzewi, M.; Junker, H.D.; Mariana Margarit, S.; Moss, N.; Neumann, T.; Proudfoot, J.R.; Keenan, L.S.; Sekul, R.; Zhang, Q.; Li, J.; Farrow, N.A. Improving potency and selectivity of a new class of non-Zn-chelating MMP-13 inhibitors (2009), Bioorg. Med. Chem. Lett., 19, 5321-5324.
[Kolodziej 2010b] Kolodziej, S.A.; Hockerman, S.L.; DeCrescenzo, G.A.; McDonald, J.J.; Mischke, D.A.; Munie, G.E.; Fletcher, T.R.; Stehle, N.; Swearingen, C.; Becker, D.P. MMP-13 selective isonipecotamide alpha-sulfone hydroxamates (2010), Bioorg. Med. Chem. Lett., 20, 3561-3564.
[Gao 2010] Gao, D.A.; Xiong, Z.; Heim-Riether, A.; Amodeo, L.; August, E.M.; Cao, X.; Ciccarelli, L.; Collins, B.K.; Harrington, K.; Haverty, K.; Hill-Drzewi, M.; Li, X.; Liang, S.; Margarit, S.M.; Moss, N.; Nagaraja, N.; Proudfoot, J.; Roman, R.; Schlyer, S.; Keenan, L.S.; Taylor, S.; Wellenzohn, B.; Wiedenmayer, D.; Li, J.; Farrow, N.A. SAR studies of non-zinc-chelating MMP-13 inhibitors: improving selectivity and metabolic stability (2010), Bioorg. Med. Chem. Lett., 20, 5039-5043.
[Schnute 2010] Schnute, M.E.; OBrien, P.M.; Nahra, J.; Morris, M.; Howard Roark, W.; Hanau, C.E.; Ruminski, P.G.; Scholten, J.A.; Fletcher, T.R.; Hamper, B.C.; Carroll, J.N.; Patt, W.C.; Shieh, H.S.; Collins, B.; Pavlovsky, A.G.; Palmquist, K.E.; Aston, K.W.; Hitchcock, J.; Rogers, M.D.; McDonald, J.; Johnson, A.R.; Munie, G.E. Discovery of (pyridin-4-yl)-2H-tetrazole as a novel scaffold to identify highly selective matrix metalloproteinase-13 inhibitors for the treatment of osteoarthritis (2010), Bioorg. Med. Chem. Lett., 20, 576-580.
[Mak 2010] Mak, I.W.; Seidlitz, E.P.; Cowan, R.W.; Turcotte, R.E.; Popovic, S.; Wu, W.C.; Singh, G.; Ghert, M. Evidence for the role of matrix metalloproteinase-13 in bone resorption by giant cell tumor of bone (2010), Hum. Pathol., 41, 1320-1329.
[Yang 2009] Yang, C.M.; Hsieh, H.L.; Yao, C.C.; Hsiao, L.D.; Tseng, C.P.; Wu, C.B. Protein kinase C-delta transactivates platelet-derived growth factor receptor-alpha in mechanical strain-induced collagenase 3 (matrix metalloproteinase-13) expression by osteoblast-like cells (2009), J. Biol. Chem., 284, 26040-26050.
[Fortier 2010] Fortier, L.A.; Motta, T.; Greenwald, R.A.; Divers, T.J.; Mayr, K.G. Synoviocytes are more sensitive than cartilage to the effects of minocycline and doxycycline on IL-1alpha and MMP-13-induced catabolic gene responses (2010), J. Orthop. Res., 28, 522-528.
[Li 2011] Li, J.J.; Johnson, A.R. Selective MMP13 inhibitors (2011), Med. Res. Rev., 31, 863-894.
[Kothapalli 2010] Kothapalli, R.; Khan, A.M.; Basappa, A.M.; Gopalsamy, A.; Chong, Y.S.; Annamalai, L. Cheminformatics-based drug design approach for identification of inhibitors targeting the characteristic residues of MMP-13 hemopexin domain (2010), PLoS ONE, 5, e12494.
[Li 2010] Li, C.H.; Cheng, Y.W.; Liao, P.L.; Yang, Y.T.; Kang, J.J. Chloramphenicol causes mitochondrial stress, decreases ATP biosynthesis, induces matrix metalloproteinase-13 expression, and solid-tumor cell invasion (2010), Toxicol. Sci., 116, 140-150.
[Fobian 2011] Fobian, Y.M.; Freskos, J.N.; Barta, T.E.; Bedell, L.J.; Heintz, R.; Kassab, D.J.; Kiefer, J.R.; Mischke, B.V.; Molyneaux, J.M.; Mullins, P.; Munie, G.E.; Becker, D.P. MMP-13 selective alpha-sulfone hydroxamates: Identification of selective P1 amides (2011), Bioorg. Med. Chem. Lett., 21, 2823-2825.
[De Savi 2011] De Savi, C.; Morley, A.D.; Ting, A.; Nash, I.; Karabelas, K.; Wood, C.M.; James, M.; Norris, S.J.; Karoutchi, G.; Rankine, N.; Hamlin, G.; Macfaul, P.A.; Ryan, D.; Baker, S.V.; Hargreaves, D.; Gerhardt, S. Selective non zinc binding inhibitors of MMP13 (2011), Bioorg. Med. Chem. Lett., 21, 4215-4219.
[Tommasi 2011] Tommasi, R.A.; Weiler, S.; McQuire, L.W.; Rogel, O.; Chambers, M.; Clark, K.; Doughty, J.; Fang, J.; Ganu, V.; Grob, J.; Goldberg, R.; Goldstein, R.; Lavoie, S.; Kulathila, R.; Macchia, W.; Melton, R.; Springer, C.; Walker, M.; Zhang, J.; Zhu, L.; Shultz, M. Potent and selective 2-naphthylsulfonamide substituted hydroxamic acid inhibitors of matrix metalloproteinase-13 (2011), Bioorg. Med. Chem. Lett., 21, 6440-6445.
[Taylor 2011] Taylor, S.J.; Abeywardane, A.; Liang, S.; Muegge, I.; Padyana, A.K.; Xiong, Z.; Hill-Drzewi, M.; Farmer, B.; Li, X.; Collins, B.; Li, J.X.; Heim-Riether, A.; Proudfoot, J.; Zhang, Q.; Goldberg, D.; Zuvela-Jelaska, L.; Zaher, H.; Li, J.; Farrow, N.A. Fragment-based discovery of indole inhibitors of matrix metalloproteinase-13 (2011), J. Med. Chem., 54, 8174-8187.
[Meierjohann 2010] Meierjohann, S.; Hufnagel, A.; Wende, E.; Kleinschmidt, M.A.; Wolf, K.; Friedl, P.; Gaubatz, S.; Schartl, M. MMP13 mediates cell cycle progression in melanocytes and melanoma cells: in vitro studies of migration and proliferation (2010), Mol. Cancer, 9, 201.
[Nara 2014a] Nara, H.; Sato, K.; Naito, T.; Mototani, H.; Oki, H.; Yamamoto, Y.; Kuno, H.; Santou, T.; Kanzaki, N.; Terauchi, J.; Uchikawa, O.; Kori, M. Thieno[2,3-d]pyrimidine-2-carboxamides bearing a carboxybenzene group at 5-position: Highly potent, selective, and orally available MMP-13 inhibitors interacting with the S1'' binding site (2014), Bioorg. Med. Chem., 22, 5487-5505.
[Nara 2014b] Nara, H.; Sato, K.; Naito, T.; Mototani, H.; Oki, H.; Yamamoto, Y.; Kuno, H.; Santou, T.; Kanzaki, N.; Terauchi, J.; Uchikawa, O.; Kori, M. Discovery of novel, highly potent, and selective quinazoline-2-carboxamide-based matrix metalloproteinase (MMP)-13 inhibitors without a zinc binding group using a structure-based design approach (2014), J. Med. Chem., 57, 8886-8902.
[Filomia 2012] Filomia, F.; Saxena, P.; Durante, C.; De Rienzo, F.; Cocchi, M.; Menziani, M. Computational insights into ADAMTS4, ADAMTS5 and MMP13 inhibitor selectivity (2012), Mol. Inform., 31, 421-430.
[Nara 2016] Nara, H.; Sato, K.; Kaieda, A.; Oki, H.; Kuno, H.; Santou, T.; Kanzaki, N.; Terauchi, J.; Uchikawa, O.; Kori, M. Design, synthesis, and biological activity of novel, potent, and highly selective fused pyrimidine-2-carboxamide-4-one-based matrix metalloproteinase (MMP)-13 zinc-binding inhibitors (2016), Bioorg. Med. Chem., 24, 6149-6165 .
[Satish Kumar 2019] Satish Kumar, K.; Velayutham, R.; Roy, K.K. A systematic computational analysis of human matrix metalloproteinase 13 (MMP-13) crystal structures and structure-based identification of prospective drug candidates as MMP-13 inhibitors repurposable for osteoarthritis (2019), J. Biomol. Struct. Dyn., 12, 1-13 .
[Waldron 2018] Waldron, A.L.; Schroder, P.A.; Bourgon, K.L.; Bolduc, J.K.; Miller, J.L.; Pellegrini, A.D.; Dubois, A.L.; Blaszkiewicz, M.; Townsend, K.L.; Rieger, S. Oxidative stress-dependent MMP-13 activity underlies glucose neurotoxicity (2018), J. Diabetes Complicat., 32, 249-257 .
[Zhang 2016] Zhang, X.; Wang, J.; Liu, M.; Wang, S.; Zhang, H.; Zhao, Y. Cloning, expression, purification, and characterization of the catalytic domain of sika deer MMP-13 (2016), Protein Expr. Purif., 127, 16-21 .